# Malachite green
KEGG compound C18367

Properties
* Formula: C23H25N2. Cl
* Exact mass: 364.1706
* Mol weight: 364.91

Cross-references
* CAS: 569-64-2
* PubChem: 124489041
* ChEBI: 72449
